HECW2: innate immunity interactions
Curated in InnateDB. Organism: Homo sapiens.

HECW2 interacts with CDH1 (physical association). coimmunoprecipitation, epithelial cell, cervical cancer cell line, PMID 24163370; anti tag coimmunoprecipitation, epithelial cell, embryonic kidney cell line, PMID 24163370